Reaction: AH2 (MNXM1105763) + isoquinolin-1(2H)-one (MNXM3625) = A (MNXM35) + isoquinoline (MNXM4625) + H2O (WATER)
Not balanced or not checked.
Compounds:
- AH2 (MNXM1105763; chebi:17499), H4*, charge 0, SMILES [H][*]([H])([H])[H]
- isoquinolin-1(2H)-one (MNXM3625; chebi:18350), C9H7NO, charge 0, SMILES O=C1NC=CC2=C1C=CC=C2
- A (MNXM35; chebi:13193), H4*, charge 0, SMILES [H][*]([H])([H])[H]
- isoquinoline (MNXM4625; chebi:16092), C9H7N, charge 0, SMILES C1=CC2=C(C=C1)C=NC=C2
- H2O (WATER; mnx:WATER), H2O, charge 0, SMILES [H]O[H]

The same reaction in each source database:
- Rhea: isoquinoline + A + H2O = isoquinolin-1(2H)-one + AH2

Names: isoquinoline 1-oxidoreductase
EC numbers: 1.3.99.16 (isoquinoline 1-oxidoreductase)
Source identifiers: Rhea 11588
MetaNetX MNXR189356
